Type: small molecule
Organism: Homo sapiens

Targets:
1. [this small molecule] up-regulates the quantity of decanoyl-CoA (small molecule) as its precursor. PMID 29551309

Regulator: 3-oxolauroyl-CoA
Identifier: CHEBI:27868